androst-4-ene-3,17-dione + NADH + O2 + H(+) = 9alpha-hydroxy-androst-4-ene-3,17-dione + NAD(+) + H2O
Rhea reaction RHEA:45968

Left side:
- androst-4-ene-3,17-dione: CHEBI:16422; formula C19H26O2, charge 0; SMILES C[C@]12CCC(=O)C=C1CC[C@@H]1[C@@H]2CC[C@]2(C)C(=O)CC[C@@H]12
- NADH [NADH(2−)]: CHEBI:57945; formula C21H27N7O14P2, charge -2; SMILES NC(=O)C1=CN([C@@H]2O[C@H](COP(=O)([O-])OP(=O)([O-])OC[C@H]3O[C@@H](n4cnc5c(N)ncnc54)[C@H](O)[C@@H]3O)[C@@H](O)[C@H]2O)C=CC1
- O2 [dioxygen]: CHEBI:15379; formula O2, charge 0; SMILES O=O
- H(+) [hydron]: CHEBI:15378; formula H, charge 1; SMILES [H+]
Right side:
- 9alpha-hydroxy-androst-4-ene-3,17-dione [9α-hydroxyandrost-4-en-3,17-dione]: CHEBI:85549; formula C19H26O3, charge 0; SMILES C[C@]12CCC(=O)C=C1CC[C@H]1[C@@H]3CCC(=O)[C@@]3(C)CC[C@@]12O
- NAD(+) [NAD(1−)]: CHEBI:57540; formula C21H26N7O14P2, charge -1; SMILES NC(=O)c1ccc[n+]([C@@H]2O[C@H](COP(=O)([O-])OP(=O)([O-])OC[C@H]3O[C@@H](n4cnc5c(N)ncnc54)[C@H](O)[C@@H]3O)[C@@H](O)[C@H]2O)c1
- H2O [water]: CHEBI:15377; formula H2O, charge 0; SMILES O
Reaction SMILES (left to right): [H][C@@]12CCC3=CC(=O)CC[C@]3(C)[C@@]1([H])CC[C@]1(C)C(=O)CC[C@@]21[H].NC(=O)C1=CN([C@@H]2O[C@H](COP(=O)([O-])OP(=O)([O-])OC[C@H]3O[C@@H](N4C=NC5=C4N=CN=C5N)[C@H](O)[C@@H]3O)[C@@H](O)[C@H]2O)C=CC1.O=O.[H+]>>[H][C@@]12CCC3=CC(=O)CC[C@]3(C)[C@@]1(O)CC[C@]1(C)C(=O)CC[C@@]21[H].NC(=O)C1=CC=C[N+]([C@@H]2O[C@H](COP(=O)([O-])OP(=O)([O-])OC[C@H]3O[C@@H](N4C=NC5=C4N=CN=C5N)[C@H](O)[C@@H]3O)[C@@H](O)[C@H]2O)=C1.[H]O[H]
Status: approved, chemically balanced.

Enzymes curated in Swiss-Prot (1 proteins, 1 organisms):
- Mycobacterium tuberculosis (strain ATCC 25618 / H37Rv): kshA, 3-ketosteroid-9-alpha-monooxygenase, oxygenase component (P71875; physiological direction left-to-right; experimental; PMID:19234303, PMID:21987574)

Literature: PMID:21987574, PMID:19234303
